Causal activity model. Organism: Mus musculus.

1. activity of Nfix [PMID 31740002]
   is causally upstream of or within osteoclast differentiation [PMID 31740002]

2. activity of Mir25 [PMID 31740002]
   is causally upstream of or within osteoclast differentiation [PMID 31740002]

3. activity of Nfix [PMID 31740002]
   occurs in: nucleus [PMID 31740002]

4. activity of Nfix [PMID 31740002]
   is causally upstream of or within osteoclast proliferation [PMID 31740002]

5. activity of Mir25 [PMID 31740002]
   is causally upstream of or within osteoclast proliferation [PMID 31740002]

6. activity of Mir25 [PMID 31740002]
   is causally upstream of or within gene expression [PMID 31740002]

7. activity of Nfix [PMID 31740002]
   is causally upstream of or within gene expression [PMID 31740002]

Gene products: Mir25, Nfix

Model: Nfix mouse PMID:31740002